Pathway: LPS O-antigen biosynthesis
Organism: Pasteurella multocida (strain Pm70)

Class: Bacterial outer membrane biogenesis

Member: Undecaprenyl-phosphate alpha-N-acetylglucosaminyl 1-phosphate transferase, gene wecA (PM0463), UniProt Q9CNG8, EC 2.7.8.33
  di-trans,octa-cis-undecaprenyl phosphate + UDP-N-acetyl-alpha-D-glucosamine = N-acetyl-alpha-D-glucosaminyl-di-trans,octa-cis-undecaprenyl diphosphate + UMP [RHEA:28090]
  Cofactors: Mg(2+), Mn(2+)
  Location: Cell inner membrane; Multi-pass membrane protein
  Function: Catalyzes the transfer of the GlcNAc-1-phosphate moiety from UDP-GlcNAc onto the carrier lipid undecaprenyl phosphate (C55-P), yielding GlcNAc-pyrophosphoryl-undecaprenyl (GlcNAc-PP-C55).
  Evidence for the pathway: by sequence model
